MNXR131788: reaction in the MetaNetX namespace

Reaction: adenosine 3',5'-bisphosphate + Carbonic anhydrase VI 4-sulfate = 3'-phosphoadenylyl sulfate + Carbonic anhydrase VI
Not balanced or not checked.
EC numbers: 2.8.2

The same reaction in each source database:
- SABIO-RK 13147: 3'-Phosphoadenylyl sulfate + Carbonic anhydrase VI = Adenosine 3',5'-bisphosphate + Carbonic anhydrase VI 4-sulfate
